# Baicalein 5,6,7-trimethyl ether
KEGG compound C10024

Properties:
Formula: C18H16O5
Exact mass: 312.0998
Mol weight: 312.32

Classification:
Lipids > PK  Polyketides > PK12 Flavonoids > PK1211 Flavones and Flavonols
Phytochemical compounds > Flavonoids > Flavonoids > Flavones

Cross-references:
CAS: 973-67-1
PubChem: 12210
LIPIDMAPS: LMPK12111100
KNApSAcK: C00003808
NIKKAJI: J345.874A
